Pathway figure: Source of ROS
Paper: Mechanisms of melanocyte death in vitiligo. Jianru Chen, et al. Med Res Rev. 2021 Mar;41(2):1138-1166. PMC7983894, F3
Candidate Homo sapiens genes, from OCR of the figure and alias matching: HMOX1, GPX1, GPX4, GPX7, GPX8, GPX2, GPX3, GPX5, GPX6

Caption: Source of ROS. Accumulation of ROS can be generated by either excessive formation or inadequate scavenging. Environmental stimuli like UV, trauma, pregnancy, stress, and vaccination promote ROS formation. External phenols including monobenzone, hydroquinone and 4‐TBP also give rise to ROS as known. Melanin biosynthesis and energy metabolism in mitochondria physically yield ROS. Neighboring keratinocytes also reportedly transfer ROS to melanocytes. With respect to inadequate scavenging of ROS, downregulated Nrf2 pathway and enzymic or nonenzymic antioxidant agents should be attributable. 4‐TBP, 4‐tertiary butyl‐phenol; ARE, antioxidant response element; CAT, catalase; GPx, glutathione peroxidase; HO‐1, heme oxygenase‐1; Nrf2, nuclear factor E2‐related factor 2; ROS, reactive oxygen species; SOD, superoxide dismutase [Color figure can be viewed at wileyonlinelibrary.com]
